Pathway figure: Proposed integrated model of the mitochondria–NLRP3 inflammasome axis in DKD
Paper: Mitochondrial Regulation of the NLRP3 Inflammasome in Diabetic Kidney Disease: From Mechanisms to Therapeutic Strategies. Xiangyu Chen, et al. Int J Mol Sci. 2026 Jun;27(11). PMC13257361, F3
Text mining of the figure suggests these Homo sapiens genes: TXNIP, CGAS, STAT3, MAVS, MFN2

Caption: Proposed integrated model of the mitochondria–NLRP3 inflammasome axis in DKD. M1: mtROS and mtDNA have been shown to contribute to NLRP3 activation in DKD. mtROS promotes TXNIP dissociation from the Trx–TXNIP complex, enabling TXNIP–NLRP3 interaction. mtDNA activates the inflammasome via the cGAS–STING pathway and may also directly trigger NLRP3 inflammasome activation under certain conditions. M2: Mitochondria and MAMs as spatial platforms for NLRP3 inflammasome assembly. Upon activating stimulation, NLRP3 is recruited to the outer mitochondrial membrane to facilitate full macromolecular assembly. STAT3 phosphorylation at Ser727 enhances the STAT3–NLRP3 interaction and promotes mitochondrial translocation of NLRP3. In parallel, cardiolipin, MAVS, and MFN2 collectively facilitate NLRP3 localization and inflammasome assembly. M3: In DKD, metabolic stress induces DRP1-dependent mitochondrial fission and mitochondrial fragmentation, resulting in mitochondrial dysfunction, mtROS overproduction, membrane permeabilization, and mtDNA release, which promote sustained NLRP3 inflammasome activation and subsequent renal inflammation, fibrosis, and injury. In contrast, PINK1/Parkin-mediated mitophagy removes damaged mitochondria, reduces mtROS and mitochondrial DAMP release, and suppresses NLRP3 activation. M4: In PTECs, high glucose drives metabolic reprogramming marked by impaired FAO, enhanced glycolysis, TCA cycle dysfunction, and lipid accumulation, which contribute to NLRP3 inflammasome activation and inflammatory tubular injury. M5: During pyroptosis, activated GSDMD-NT binds cardiolipin and forms pores in mitochondrial membranes, leading to mitochondrial damage, ROS accumulation, membrane potential loss, impaired OXPHOS, and release of mitochondrial proteins and mtDNA. Caspase-1 may also inactivate Parkin, reducing the clearance of damaged mitochondria and further amplifying inflammation. Symbol legend: “→” indicates promotion; “⊣” indicates inhibition. Dashed lines indicate mechanisms supported mainly by non-renal or non-DKD studies. Created with Figdraw
